CIB1 regulation of TNBC cell survival and potential role of CIB1 in non-oncogene addiction
CIB1 depletion impairs cell survival and tumor growth in triple-negative breast cancer. Justin L. Black, et al. Breast Cancer Res Treat. ;152(2):337-346. PMC4516161, Fig. 4

Proposed mechanism of CIB1 regulation of TNBC cell survival and potential role of CIB1 in non-oncogene addiction. a CIB1 promotes TNBC cell survival, proliferation, and tumor growth via AKT and ERK signaling pathways. b CIB1 depletion results in loss of AKT and ERK. This effect is mediated in part by PAK1, but also likely involves additional, undetermined factors (dotted line). CIB1 depletion is most effective in PTEN-deficient cells and/or cells with elevated AKT activation. Because PTEN also acts as an upstream regulator of PI3K/AKT signaling, inactivating mutations or deletions of PTEN commonly result in hyper-activation of this pathway. Thus, TNBC cells with low or absent PTEN show increased sensitivity to CIB1 depletion. Together with the observations that CIB1 depletion/loss has minimal effect on non-cancerous cells [] or TNBC cells with wild-type PTEN, our findings suggest a role for CIB1 in the concept of non-oncogene addiction

Text mining of the figure suggests these Homo sapiens genes: CIB1, PTEN, PAK1
